MNXR155707: reaction in the MetaNetX namespace

Reaction: (2E)-dec-2-enoyl-coa (MNXM1092830) + NADH (MNXM10) = decanoyl-CoA (MNXM1092836) + NAD(+) (MNXM8)
Not balanced or not checked.
Compounds:
- (2E)-dec-2-enoyl-coa (MNXM1092830; biggM:dec22encoa)
- NADH (MNXM10; chebi:57945), C21H27N7O14P2, charge -2, SMILES NC(=O)C1=CN([C@@H]2O[C@H](COP(=O)([O-])OP(=O)([O-])OC[C@H]3O[C@@H](N4C=NC5=C4N=CN=C5N)[C@H](O)[C@@H]3O)[C@@H](O)[C@H]2O)C=CC1
- decanoyl-CoA (MNXM1092836; chebi:61430), C31H50N7O17P3S, charge -4, SMILES CCCCCCCCCC(=O)SCCNC(=O)CCNC(=O)[C@H](O)C(C)(C)COP(=O)([O-])OP(=O)([O-])OC[C@H]1O[C@@H](N2C=NC3=C2N=CN=C3N)[C@H](O)[C@@H]1OP(=O)([O-])[O-]
- NAD(+) (MNXM8; chebi:57540), C21H26N7O14P2, charge -1, SMILES NC(=O)C1=CC=C[N+]([C@@H]2O[C@H](COP(=O)([O-])OP(=O)([O-])OC[C@H]3O[C@@H](N4C=NC5=C4N=CN=C5N)[C@H](O)[C@@H]3O)[C@@H](O)[C@H]2O)=C1

The same reaction in each source database:
- BiGG DECCR: H+ + Nicotinamide adenine dinucleotide - reduced + (2E)-dec-2-enoyl-coa = Nicotinamide adenine dinucleotide + Decanoyl-CoA
